Retinol metabolism in Cavia porcellus (Guinea pig)

Class: Cofactor metabolism

Member: Cytochrome P450 1A1, gene CYP1A1, UniProt Q06367, EC 1.14.14.1, 4.2.1.152
  an alcohol + oxidized [NADPH--hemoprotein reductase] + H2O + H(+) => an organic molecule + reduced [NADPH--hemoprotein reductase] + O2 [RHEA:17149]
  estrone + reduced [NADPH--hemoprotein reductase] + O2 => 2-hydroxyestrone + oxidized [NADPH--hemoprotein reductase] + H2O + H(+) [RHEA:47208]
  estrone + reduced [NADPH--hemoprotein reductase] + O2 => 4-hydroxyestrone + oxidized [NADPH--hemoprotein reductase] + H2O + H(+) [RHEA:47292]
  estrone + reduced [NADPH--hemoprotein reductase] + O2 => 6alpha-hydroxyestrone + oxidized [NADPH--hemoprotein reductase] + H2O + H(+) [RHEA:47308]
  estrone + reduced [NADPH--hemoprotein reductase] + O2 => 15alpha-hydroxyestrone + oxidized [NADPH--hemoprotein reductase] + H2O + H(+) [RHEA:47312]
  estrone + reduced [NADPH--hemoprotein reductase] + O2 => 16alpha-hydroxyestrone + oxidized [NADPH--hemoprotein reductase] + H2O + H(+) [RHEA:47204]
  17beta-estradiol + reduced [NADPH--hemoprotein reductase] + O2 => 2-hydroxy-17beta-estradiol + oxidized [NADPH--hemoprotein reductase] + H2O + H(+) [RHEA:47212]
  17beta-estradiol + reduced [NADPH--hemoprotein reductase] + O2 => 4-hydroxy-17beta-estradiol + oxidized [NADPH--hemoprotein reductase] + H2O + H(+) [RHEA:47280]
  17beta-estradiol + reduced [NADPH--hemoprotein reductase] + O2 => 6alpha-hydroxy-17beta-estradiol + oxidized [NADPH--hemoprotein reductase] + H2O + H(+) [RHEA:47284]
  17beta-estradiol + reduced [NADPH--hemoprotein reductase] + O2 => 7alpha-hydroxy-17beta-estradiol + oxidized [NADPH--hemoprotein reductase] + H2O + H(+) [RHEA:47288]
  17beta-estradiol + reduced [NADPH--hemoprotein reductase] + O2 => 15alpha-hydroxy-17beta-estradiol + oxidized [NADPH--hemoprotein reductase] + H2O + H(+) [RHEA:47276]
  (5Z,8Z,11Z)-eicosatrienoate + reduced [NADPH--hemoprotein reductase] + O2 => 19-hydroxy-(5Z,8Z,11Z)-eicosatrienoate + oxidized [NADPH--hemoprotein reductase] + H2O + H(+) [RHEA:50076]
  (5Z,8Z,11Z,14Z)-eicosatetraenoate + reduced [NADPH--hemoprotein reductase] + O2 => 16-hydroxy-(5Z,8Z,11Z,14Z)-eicosatetraenoate + oxidized [NADPH--hemoprotein reductase] + H2O + H(+) [RHEA:49972]
  (5Z,8Z,11Z,14Z)-eicosatetraenoate + reduced [NADPH--hemoprotein reductase] + O2 => 17-hydroxy-(5Z,8Z,11Z,14Z)-eicosatetraenoate + oxidized [NADPH--hemoprotein reductase] + H2O + H(+) [RHEA:49968]
  (5Z,8Z,11Z,14Z)-eicosatetraenoate + reduced [NADPH--hemoprotein reductase] + O2 => 18-hydroxy-(5Z,8Z,11Z,14Z)-eicosatetraenoate + oxidized [NADPH--hemoprotein reductase] + H2O + H(+) [RHEA:39811]
  (5Z,8Z,11Z,14Z)-eicosatetraenoate + reduced [NADPH--hemoprotein reductase] + O2 => 19-hydroxy-(5Z,8Z,11Z,14Z)-eicosatetraenoate + oxidized [NADPH--hemoprotein reductase] + H2O + H(+) [RHEA:39759]
  (5Z,8Z,11Z,14Z,17Z)-eicosapentaenoate + reduced [NADPH--hemoprotein reductase] + O2 => 19-hydroxy-(5Z,8Z,11Z,14Z,17Z)-eicosapentaenoate + oxidized [NADPH--hemoprotein reductase] + H2O + H(+) [RHEA:39787]
  (5Z,8Z,11Z,14Z)-eicosatetraenoate + reduced [NADPH--hemoprotein reductase] + O2 => (8R,9S)-epoxy-(5Z,11Z,14Z)-eicosatrienoate + oxidized [NADPH--hemoprotein reductase] + H2O + H(+) [RHEA:49884]
  (5Z,8Z,11Z,14Z)-eicosatetraenoate + reduced [NADPH--hemoprotein reductase] + O2 => (11R,12S)-epoxy-(5Z,8Z,14Z)-eicosatrienoate + oxidized [NADPH--hemoprotein reductase] + H2O + H(+) [RHEA:49880]
  (5Z,8Z,11Z,14Z)-eicosatetraenoate + reduced [NADPH--hemoprotein reductase] + O2 => (14S,15R)-epoxy-(5Z,8Z,11Z)-eicosatrienoate + oxidized [NADPH--hemoprotein reductase] + H2O + H(+) [RHEA:49856]
  (5Z,8Z,11Z,14Z)-eicosatetraenoate + reduced [NADPH--hemoprotein reductase] + O2 => (14R,15S)-epoxy-(5Z,8Z,11Z)-eicosatrienoate + oxidized [NADPH--hemoprotein reductase] + H2O + H(+) [RHEA:49860]
  (5Z,8Z,11Z,14Z,17Z)-eicosapentaenoate + reduced [NADPH--hemoprotein reductase] + O2 => (17R,18S)-epoxy-(5Z,8Z,11Z,14Z)-eicosatetraenoate + oxidized [NADPH--hemoprotein reductase] + H2O + H(+) [RHEA:39779]
  (4Z,7Z,10Z,13Z,16Z,19Z)-docosahexaenoate + reduced [NADPH--hemoprotein reductase] + O2 => (19S,20R)-epoxy-(4Z,7Z,10Z,13Z,16Z)-docosapentaenoate + oxidized [NADPH--hemoprotein reductase] + H2O + H(+) [RHEA:52124]
  (4Z,7Z,10Z,13Z,16Z,19Z)-docosahexaenoate + reduced [NADPH--hemoprotein reductase] + O2 => (19R,20S)-epoxy-(4Z,7Z,10Z,13Z,16Z)-docosapentaenoate + oxidized [NADPH--hemoprotein reductase] + H2O + H(+) [RHEA:52120]
  all-trans-retinol + reduced [NADPH--hemoprotein reductase] + O2 => all-trans-retinal + oxidized [NADPH--hemoprotein reductase] + 2 H2O + H(+) [RHEA:42092]
  all-trans-retinal + reduced [NADPH--hemoprotein reductase] + O2 => all-trans-retinoate + oxidized [NADPH--hemoprotein reductase] + H2O + 2 H(+) [RHEA:42088]
  (13S)-hydroperoxy-(9Z,11E)-octadecadienoate => 13-oxo-(9Z,11E)-octadecadienoate + H2O [RHEA:48716]
  (12S)-hydroperoxy-(5Z,8Z,10E,14Z)-eicosatetraenoate => 12-oxo-(5Z,8Z,10E,14Z)-eicosatetraenoate + H2O [RHEA:37947]
  (15S)-hydroperoxy-(5Z,8Z,11Z,13E)-eicosatetraenoate => 15-oxo-(5Z,8Z,11Z,13E)-eicosatetraenoate + H2O [RHEA:48636]
  (5S)-hydroperoxy-(6E,8Z,11Z,14Z)-eicosatetraenoate => 5-oxo-(6E,8Z,11Z,14Z)-eicosatetraenoate + H2O [RHEA:48632]
  Cofactors: heme
  Location: Endoplasmic reticulum membrane; Peripheral membrane protein. Mitochondrion inner membrane; Peripheral membrane protein. Microsome membrane; Peripheral membrane protein. Cytoplasm
  Function: A cytochrome P450 monooxygenase involved in the metabolism of various endogenous substrates, including fatty acids, steroid hormones and vitamins. Mechanistically, uses molecular oxygen inserting one oxygen atom into a substrate, and reducing the second into a water molecule, with two electrons provided by NADPH via cytochrome P450 reductase (CPR; NADPH-ferrihemoprotein reductase). Catalyzes the hydroxylation of carbon-hydrogen bonds. Exhibits high catalytic activity for the formation of hydroxyestrogens from estrone (E1) and 17beta-estradiol (E2), namely 2-hydroxy E1 and E2, as well as D-ring hydroxylated E1 and E2 at the C15alpha and C16alpha positions. Displays different regioselectivities for polyunsaturated fatty acids (PUFA) hydroxylation. Catalyzes the epoxidation of double bonds of certain PUFA. Converts arachidonic acid toward epoxyeicosatrienoic acid (EET) regioisomers, 8,9-, 11,12-, and 14,15-EET, that function as lipid mediators in the vascular system. Displays an absolute stereoselectivity in the epoxidation of eicosapentaenoic acid (EPA) producing the 17(R),18(S) enantiomer. May play an important role in all-trans retinoic acid biosynthesis in extrahepatic tissues. Catalyzes two successive oxidative transformation of all-trans retinol to all-trans retinal and then to the active form all-trans retinoic acid. May also participate in eicosanoids metabolism by converting hydroperoxide species into oxo metabolites (lipoxygenase-like reaction, NADPH-independent).
  Evidence for the pathway: by similarity
Member: Cytochrome P450 1A2, gene CYP1A2, UniProt Q64391, EC 1.14.14.1, 4.2.1.152
  an organic molecule + reduced [NADPH--hemoprotein reductase] + O2 => an alcohol + oxidized [NADPH--hemoprotein reductase] + H2O + H(+) [RHEA:17149]
  17beta-estradiol + reduced [NADPH--hemoprotein reductase] + O2 => 2-hydroxy-17beta-estradiol + oxidized [NADPH--hemoprotein reductase] + H2O + H(+) [RHEA:47212]
  17beta-estradiol + reduced [NADPH--hemoprotein reductase] + O2 => 4-hydroxy-17beta-estradiol + oxidized [NADPH--hemoprotein reductase] + H2O + H(+) [RHEA:47280]
  estrone + reduced [NADPH--hemoprotein reductase] + O2 => 2-hydroxyestrone + oxidized [NADPH--hemoprotein reductase] + H2O + H(+) [RHEA:47208]
  estrone + reduced [NADPH--hemoprotein reductase] + O2 => 4-hydroxyestrone + oxidized [NADPH--hemoprotein reductase] + H2O + H(+) [RHEA:47292]
  cholesterol + reduced [NADPH--hemoprotein reductase] + O2 => 25-hydroxycholesterol + oxidized [NADPH--hemoprotein reductase] + H2O + H(+) [RHEA:50256]
  all-trans-retinol + reduced [NADPH--hemoprotein reductase] + O2 => all-trans-retinal + oxidized [NADPH--hemoprotein reductase] + 2 H2O + H(+) [RHEA:42092]
  all-trans-retinal + reduced [NADPH--hemoprotein reductase] + O2 => all-trans-retinoate + oxidized [NADPH--hemoprotein reductase] + H2O + 2 H(+) [RHEA:42088]
  (5Z,8Z,11Z,14Z)-eicosatetraenoate + reduced [NADPH--hemoprotein reductase] + O2 => (14R,15S)-epoxy-(5Z,8Z,11Z)-eicosatrienoate + oxidized [NADPH--hemoprotein reductase] + H2O + H(+) [RHEA:49860]
  (5Z,8Z,11Z,14Z)-eicosatetraenoate + reduced [NADPH--hemoprotein reductase] + O2 => (14S,15R)-epoxy-(5Z,8Z,11Z)-eicosatrienoate + oxidized [NADPH--hemoprotein reductase] + H2O + H(+) [RHEA:49856]
  (5Z,8Z,11Z,14Z,17Z)-eicosapentaenoate + reduced [NADPH--hemoprotein reductase] + O2 => (17R,18S)-epoxy-(5Z,8Z,11Z,14Z)-eicosatetraenoate + oxidized [NADPH--hemoprotein reductase] + H2O + H(+) [RHEA:39779]
  (4Z,7Z,10Z,13Z,16Z,19Z)-docosahexaenoate + reduced [NADPH--hemoprotein reductase] + O2 => (19R,20S)-epoxy-(4Z,7Z,10Z,13Z,16Z)-docosapentaenoate + oxidized [NADPH--hemoprotein reductase] + H2O + H(+) [RHEA:52120]
  (5S)-hydroperoxy-(6E,8Z,11Z,14Z)-eicosatetraenoate => 5-oxo-(6E,8Z,11Z,14Z)-eicosatetraenoate + H2O [RHEA:48632]
  (12S)-hydroperoxy-(5Z,8Z,10E,14Z)-eicosatetraenoate => 12-oxo-(5Z,8Z,10E,14Z)-eicosatetraenoate + H2O [RHEA:37947]
  (15S)-hydroperoxy-(5Z,8Z,11Z,13E)-eicosatetraenoate => 15-oxo-(5Z,8Z,11Z,13E)-eicosatetraenoate + H2O [RHEA:48636]
  (13S)-hydroperoxy-(9Z,11E)-octadecadienoate => 13-oxo-(9Z,11E)-octadecadienoate + H2O [RHEA:48716]
  (5Z,8Z,11Z,14Z)-eicosatetraenoate + reduced [NADPH--hemoprotein reductase] + O2 => 13-hydroxy-(5Z,8Z,11Z,14Z)-eicosatetraenoate + oxidized [NADPH--hemoprotein reductase] + H2O + H(+) [RHEA:52292]
  (5Z,8Z,11Z,14Z)-eicosatetraenoate + reduced [NADPH--hemoprotein reductase] + O2 => 19-hydroxy-(5Z,8Z,11Z,14Z)-eicosatetraenoate + oxidized [NADPH--hemoprotein reductase] + H2O + H(+) [RHEA:39759]
  (9Z,12Z)-octadecadienoate + reduced [NADPH--hemoprotein reductase] + O2 => 11-hydroxy-(9Z,12Z)-octadecadienoate + oxidized [NADPH--hemoprotein reductase] + H2O + H(+) [RHEA:52284]
  Cofactors: heme
  Location: Endoplasmic reticulum membrane; Peripheral membrane protein. Microsome membrane; Peripheral membrane protein
  Evidence for the pathway: by similarity
